Protein: CACNA1D (calcium voltage-gated channel subunit alpha1 D)
Species: Homo sapiens
Database: PhosphoSitePlus regulatory sites
Protein type: Channel, calcium; Membrane protein, integral; Membrane protein, multi-pass
UniProt: Q01668

Modified sites with a known effect (1):
- S1490 phosphorylation: DEFKRIWsEYDPEAK | domain GPHH | function: activity, induced | note: required for IGF-1 induced channel potentiation | PMID 16763033
